Curated chemical-gene interactions, Comparative Toxicogenomics Database
Organism: Homo sapiens

Interactions in context:
- APOE gene mutant form promotes the reaction [Arachidonic Acid results in increased abundance of the compound] (PMID 20530721)
- Aspirin inhibits the reaction [APOE gene mutant form promotes the reaction [Arachidonic Acid results in increased abundance of the compound]] (PMID 20530721)
- dazoxiben inhibits the reaction [APOE gene mutant form promotes the reaction [Arachidonic Acid results in increased abundance of the compound]] (PMID 20530721)
- tempol inhibits the reaction [APOE gene mutant form promotes the reaction [Arachidonic Acid results in increased abundance of the compound]] (PMID 20530721)
- Aspirin inhibits the reaction [LDLR gene mutant form promotes the reaction [Arachidonic Acid results in increased abundance of the compound]] (PMID 20530721)
- dazoxiben inhibits the reaction [LDLR gene mutant form promotes the reaction [Arachidonic Acid results in increased abundance of the compound]] (PMID 20530721)
- LDLR gene mutant form promotes the reaction [Arachidonic Acid results in increased abundance of the compound] (PMID 20530721)
- tempol inhibits the reaction [LDLR gene mutant form promotes the reaction [Arachidonic Acid results in increased abundance of the compound]] (PMID 20530721)

Compound: 11-dehydro-thromboxane B2 (MeSH C049235)
